# peptidoglycan LD-endopeptidase CwlK
KEGG ortholog K17733
Symbol: cwlK
EC: 3.4.-.-

## Functional classification
  KEGG Orthology (KO) > Brite Hierarchies > Protein families: metabolism > Peptidases and inhibitors
  KEGG Orthology (KO) > Brite Hierarchies > Protein families: metabolism > Peptidoglycan biosynthesis and degradation proteins
  Peptidases and inhibitors > Metallo peptidases > Family M15: zinc D-Ala-D-Ala carboxypeptidase family
  Peptidoglycan biosynthesis and degradation proteins > Peptidoglycan biosynthesis and degradation > Endopeptidase

## Genes in model organisms
  Bacillus subtilis subsp. subtilis 168: cwlK

## Cross-references
  COG: COG5632

## References
  Fukushima T et al. Characterization of new L,D-endopeptidase gene product CwlK (previous YcdD) that hydrolyzes peptidoglycan in Bacillus subtilis. Mol Genet Genomics 278:371-83 (2007) doi:10.1007/s00438-007-0255-8
  Kumano M et al. A 32 kb nucleotide sequence from the region of the lincomycin-resistance gene (22 degrees-25 degrees) of the Bacillus subtilis chromosome and identification of the  site of the lin-2 mutation. Microbiology (Reading) 143 ( Pt 8):2775-2782 (1997) PMID:9274031
